MNXR132248: subtilisin

Reaction: N-Acetyl-L-phenylalanine methyl ester + H2O = H(+) + N-acetyl-L-phenylalanine + methanol
Mass and charge balanced.
EC numbers: 3.4.21.62 (subtilisin)

The same reaction in each source database:
- SABIO-RK 13697: H2O + N-Acetyl-L-phenylalanine methyl ester = Methanol + N-Acetyl-L-phenylalanine
